Cu(I) (cpd30760) in ModelSEED biochemistry

formula Cu, charge 1, mass 63.0; SMILES [Cu+]; InChIKey VMQMZMRVKUZKQL-UHFFFAOYSA-N

Synonyms: COPPER (I) ION; Cu(+); Cu+; CuI; copper cation; copper(1+); copper(1+) ion; copper(I)

MetaCyc CU+; ChEBI 49552; BiGG cu

Formed in:
- NADH + Cu2+ => NAD + H+ + Cu(I) (rxn20675, EC 1.16.1.-)
- Cu(I) [inside] <=> Cu(I) [outside] (rxn29147)
- H2O [inside] + ATP [inside] + Cu(I) [inside] => ADP [inside] + Phosphate [inside] + H+ [inside] + Cu(I) [outside] (rxn40890, EC 7.2.2.f)
- NADH + 2 Cu2+ => NAD + H+ + 2 Cu(I) (rxn44624, EC 1.16.1.-)
- NADPH + 2 Cu2+ => NADP + H+ + 2 Cu(I) (rxn57322)
- H+ [outside] + Cu(I) [inside] <=> H+ [inside] + Cu(I) [outside] (rxn58814)
- 4 NADH + O2 + 4 Cu2+ => 2 H2O + 4 NAD + 4 Cu(I) (rxn60546)
Consumed in:
- O2 + 4 H+ + 4 Cu(I) => 2 H2O + 4 Cu2+ (rxn26035, EC 1.16.3.-)
- G6263-MONOMER + Cu(I) <=> CPLX0-7702 (rxn28714)
- G6569-MONOMER + Cu(I) <=> CPLX0-8074 (rxn28789)
- 2 H+ [inside] + Ascorbate radical [inside] + Cu(I) [outside] => Cu2+ [outside] + L-Ascorbate [inside] (rxn56135)